Organism: Homo sapiens

Components:
CNOT1 (CCR4-NOT transcription complex subunit 1, UniProt A5YKK6)
magnesium(2+) (CHEBI:18420)
divalent metal cation (CHEBI:60240)
CNOT3 (CCR4-NOT transcription complex subunit 3, UniProt O75175)
CNOT4 (CCR4-NOT transcription complex subunit 4, UniProt O95628)
CNOT9 (CCR4-NOT transcription complex subunit 9, UniProt Q92600)
CNOT6L (CCR4-NOT transcription complex subunit 6-like, UniProt Q96LI5)
CNOT12 (CCR4-NOT transcription complex subunit 12, UniProt Q9C0C2)
CNOT10 (CCR4-NOT transcription complex subunit 10, UniProt Q9H9A5)
CNOT2 (CCR4-NOT transcription complex subunit 2, UniProt Q9NZN8)
CNOT7 (CCR4-NOT transcription complex subunit 7, UniProt Q9UIV1)
CNOT11 (CCR4-NOT transcription complex subunit 11, UniProt Q9UKZ1)

EC: 3.1.13.4
Reactome: R-HSA-429896
PDB structures: 4GMJ, 4c0d, 5fu6, 7ax1
Evidence: biological system reconstruction evidence based on inference from background scientific knowledge used in manual assertion (ECO:0005547)
References: PMID 19558367, PMID 24121232, PMID 31320642, PMID 33138308

Complex: CCR4-NOT mRNA deadenylase complex, CNOT6L-CNOT7 variant
Complex Portal accession: CPX-2522
Also called: Carbon catabolite repression 4 (Ccr4)-negative on TATA-less (NOT) complex

Major cellular mRNA deadenylase complex at least in part by removing polyA tails that protect mRNA transcripts from degradation. Involved in the regulation of the cell cycle, chromatin modification, activation and inhibition of transcription initiation, control of transcription elongation, RNA export, nuclear RNA surveillance, and DNA damage repair in the nucleus. The CNOT4 ubiquitin ligase only weakly associates with the complex but is required for optimal deadenylation activity by the full CCR4-NOT complex.

Properties: CNOT1 functions as a modular scaffold to provide binding sites for the CNOT10-CNOT11 module at its N terminus, the CNOT7 catalytic module and CNOT9 in its middle region and the CNOT2 and CNOT3 subunits at the C terminus. N-terminal extensions of CNOT2 and CNOT3 wrap to form a heterodimer and also form an extended interface with CNOT1.

Gene Ontology: poly(A)-specific ribonuclease activity (GO:0004535); nuclear-transcribed mRNA poly(A) tail shortening (GO:0000289); CCR4-NOT complex (GO:0030014)